Reaction: diphosphate (MNXM11) + CO2 (MNXM13) + demethylphylloquinone (MNXM35431) = 2-carboxy-1,4-naphthoquinone (MNXM162791) + H(+) (MNXM1) + phytyl diphosphate (MNXM741281)
Mass and charge balanced.

The same reaction in each source database:
- KEGG: Phytyl diphosphate + 2-Carboxy-1,4-naphthoquinone <=> 2-Phytyl-1,4-naphthoquinone + Diphosphate + CO2
- MetaCyc: 2-carboxy-1,4-naphthoquinone + phytyl diphosphate + H+ => demethylphylloquinone + diphosphate + CO2
- Rhea: 2-carboxy-1,4-naphthoquinone + phytyl diphosphate + H(+) = demethylphylloquinone + CO2 + diphosphate
- ModelSEED: Phytyl diphosphate + 1,4-diketo-2-naphthoate = CO2 + PPi + Demethylphylloquinone

Names: phytyl-diphosphate:2-carboxy-1,4-naphthoquinone phytyltransferase; 2-carboxy-1,4-naphthoquinone phytyltransferase
EC numbers: 2.5.1.130 (2-carboxy-1,4-naphthoquinone phytyltransferase)
Source identifiers: KEGG R12255, MetaCyc RXN-7568, Rhea 47740, ModelSEED rxn44318
MetaNetX MNXR121957
